# 5-epimerase
KEGG ortholog K16438
Symbol: evaD, eryBVII, aveBV, megDIV, staE
EC: 5.1.3.-

Reactions catalysed:
- dTDP-4-oxo-2,6-dideoxy-D-allose <=> dTDP-4-oxo-2,6-dideoxy-L-mannose (R06433)
- dTDP-3-amino-2,3,6-trideoxy-C-methyl-D-erythro-hexopyranos-4-ulose <=> dTDP-L-4-oxovancosamine (R06628)
- dTDP-3-methyl-4-oxo-2,6-dideoxy-D-glucose <=> dTDP-3-methyl-4-oxo-2,6-dideoxy-L-allose (R08934)
- dTDP-3-N,N-dimethylamino-2,3,6-trideoxy-4-keto-D-glucose <=> dTDP-3-N,N-dimethylamino-4-oxo-2,3,6-trideoxy-L-allose (R11046)
- dTDP-3-amino-2,3,6-trideoxy-4-keto-D-glucose <=> dTDP-3-amino-4-oxo-2,3,6-trideoxy-L-allose (R11138)

Pathways:
- Staurosporine biosynthesis (map00404)
- Polyketide sugar unit biosynthesis (map00523)
- Biosynthesis of vancomycin group antibiotics (map01055)
- Metabolic pathways (map01100)
- Biosynthesis of secondary metabolites (map01110)
- Biosynthesis of nucleotide sugars (map01250)

Modules:
- dTDP-L-mycarose biosynthesis (M00798)
- dTDP-L-oleandrose biosynthesis (M00799)
- dTDP-L-megosamine biosynthesis (M00800)

References:
- Xu L et al. Complete genome sequence and comparative genomic analyses of the vancomycin-producing Amycolatopsis orientalis. BMC Genomics 15:363 (2014) doi:10.1186/1471-2164-15-363
- Summers RG et al. Sequencing and mutagenesis of genes from the erythromycin biosynthetic gene cluster of Saccharopolyspora erythraea that are involved in L-mycarose and D-desosamine production. Microbiology 143:3251-62 (1997) PMID:9353926
- Wohlert S et al. Insights about the biosynthesis of the avermectin deoxysugar L-oleandrose through heterologous expression of Streptomyces avermitilis deoxysugar genes in Streptomyces lividans. Chem Biol 8:681-700 (2001) doi:10.1016/S1074-5521(01)00043-6
- Ikeda H et al. Organization of the biosynthetic gene cluster for the polyketide anthelmintic macrolide avermectin in Streptomyces avermitilis. Proc Natl Acad Sci U S A 96:9509-14 (1999) doi:10.1073/pnas.96.17.9509
- Onaka H et al. Cloning of the staurosporine biosynthetic gene cluster from Streptomyces sp. TP-A0274 and its heterologous expression in Streptomyces lividans. J Antibiot (Tokyo) 55:1063-71 (2002) doi:10.7164/antibiotics.55.1063
